Regulator: CACNA2D3
Type: protein
Organism: Homo sapiens
Identifier: Q8IZS8
Protein name: Voltage-dependent calcium channel subunit alpha-2/delta-3

Targets:
- CACNA2D3 up-regulates Apoptosis (phenotype) (indirect). PMID 31746409
- CACNA2D3 up-regulates the activity of p38 (protein family) (indirect). PMID 31746409
- CACNA2D3 down-regulates Proliferation (phenotype) (indirect). PMID 31746409
- CACNA2D3 up-regulates the quantity of calcium(2+) (small molecule) by relocalization. PMID 27583705